Biotin biosynthesis in Caldicellulosiruptor bescii (strain ATCC BAA-1888 / DSM 6725 / KCTC 15123 / Z-1320) (Anaerocellum thermophilum)

Class: Cofactor biosynthesis

Sub-pathway: biotin from 7,8-diaminononanoate
Step 1 of 2: ATP-dependent dethiobiotin synthetase BioD, gene bioD (Athe_2543), UniProt B9MP52, EC 6.3.3.3
  (7R,8S)-7,8-diammoniononanoate + CO2 + ATP = (4R,5S)-dethiobiotin + ADP + phosphate + 3 H(+) [RHEA:15805]
  Cofactors: Mg(2+)
  Location: Cytoplasm
  Evidence for the pathway: by sequence model
Step 2 of 2: Biotin synthase, gene bioB (Athe_2541), UniProt B9MP50, EC 2.8.1.6
  (4R,5S)-dethiobiotin + (sulfur carrier)-SH + 2 reduced [2Fe-2S]-[ferredoxin] + 2 S-adenosyl-L-methionine = (sulfur carrier)-H + biotin + 2 5'-deoxyadenosine + 2 L-methionine + 2 oxidized [2Fe-2S]-[ferredoxin] [RHEA:22060]
  Cofactors: [4Fe-4S] cluster, [2Fe-2S] cluster
  Evidence for the pathway: by sequence model
